Dyrk2 (dual specificity tyrosine phosphorylation regulated kinase 2)
Rattus norvegicus, PhosphoSitePlus kinase-substrate dataset

Notation: residue and position, then seven residues on each side, with modifiable residues in lower case

Substrates (1):
- Eif2b5 (eukaryotic translation initiation factor 2B subunit epsilon): S539 ELDsRAGsPQLDDIR (in vitro, human kinase)
